Type: small molecule
Organism: Homo sapiens

Curated causal relations that act on it:
- Mitochondrial 3-oxoacyl-[acyl-carrier-protein] reductase (complex: HSD17B8, CBR4) up-regulates the quantity of [this small molecule] by chemical modification.
  Evidence (PMID 25203508; Homo sapiens): 3-Ketoacyl-acyl carrier protein (ACP) reductase (KAR) catalyses the second step of the mtFAS pathway (Fig. 1). Although all the other mtFAS enzymes identified thus far are encoded by single genes, human KAR (HsKAR) is a heterotetrametric α2β2 enzyme formed by two subunits, 17β-hydroxysteroid dehydrogenase type 8 (HSD17B8 or KE6, α-subunit) and carbonyl reductase type 4 (CBR4 or SDR45C1, β-subunit)
- [this small molecule] up-regulates the quantity of [this small molecule] as its precursor.
  Evidence (PMID 25203508; Homo sapiens): 3-Ketoacyl-acyl carrier protein (ACP) reductase (KAR) catalyses the second step of the mtFAS pathway (Fig. 1). Although all the other mtFAS enzymes identified thus far are encoded by single genes, human KAR (HsKAR) is a heterotetrametric α2β2 enzyme formed by two subunits, 17β-hydroxysteroid dehydrogenase type 8 (HSD17B8 or KE6, α-subunit) and carbonyl reductase type 4 (CBR4 or SDR45C1, β-subunit)
- Mitochondrial 3-oxoacyl-[acyl-carrier-protein] reductase (complex: HSD17B8, CBR4) down-regulates the quantity of [this small molecule] by chemical modification.
  Evidence (PMID 25203508; Homo sapiens): 3-Ketoacyl-acyl carrier protein (ACP) reductase (KAR) catalyses the second step of the mtFAS pathway (Fig. 1). Although all the other mtFAS enzymes identified thus far are encoded by single genes, human KAR (HsKAR) is a heterotetrametric α2β2 enzyme formed by two subunits, 17β-hydroxysteroid dehydrogenase type 8 (HSD17B8 or KE6, α-subunit) and carbonyl reductase type 4 (CBR4 or SDR45C1, β-subunit)

Regulated entity: O-(S-3-oxoacylpantetheine-4'-phosphoryl)-L-serine(1-) residue
Identifier: CHEBI:78776